Organism: Arabidopsis thaliana
Source: PlantGSEA

Genes (72):
AT2G20920, AT5G54530, AT3G29330, AT2G37035, AGF2, AT1G70050, sks13, AT2G21860, AT2G16592, SARD1, AT5G52030, DML2, U6-26, MATR, ZFN2, AT2G35050, MIR164b, SEH, ABCG20, MYB1, ATE2, AT1G02813, AT3G13240, ATCG00460, rpl2,
ATL63, NTH2, YSL7, ATCG01030, AT5G17340, AT1G62500, AT5G64430, HB4, UGT74F1, LTI30, AT3G60780, AT1G72810, MSRB5, AT3G62460, U12, AT3G23770, WRKY15, AMT1;2, AT3G07320, AT3G47670, AT5G27280, AT1G16850, PYL4, ELO1, AGC1.7,
AT2G24755, AT2G32160, MEE48, CLE19, Z-ISO, SELT, AT3G07340, SCRL19, AT3G05525, NHL12, AT2G16535, UMAMIT25, AT5G40700, GPRI1, ESM1, AT5G59385, AT2G01080, AT3G13857, AT3G06435, AT2G33830, AT3G44570, VAMP728

Gene set: LISTER_RDD_DN
Rdd downregulated (TableS13 PubmedID:18423832)
Collection: Literature
